Organism: Penicillium citrinum

Member: Hybrid PKS-NRPS synthetase gkaA, gene gkaA, UniProt A0A8F4S8Q3, EC 2.3.1.-, 6.3.2.-
  Cofactors: pantetheine 4'-phosphate
  Function: Hybrid PKS-NRPS synthetase; part of the gene cluster that mediates the biosynthesis of GKK1032, fungal natural products containing a macrocyclic para-cyclophane connected to a decahydrofluorene ring system that show potent antitumor activities (PubMed:33834778). Within the pathway, the PKS-NRPS gkaA, with the help of the trans-enoyl reductase gkaC, synthesize the polyketide-tyrosyl acyl thioester product which can be reductively off-loaded by the terminal reductase (R) domain in gkaA (PubMed:33834778). The PKS module of gkaA acts in combination with the trans-acting enoyl reductase gkaC to produce a methylated polyketide attached to the ACP domain (PubMed:33834778). In parallel, the adenylation (A) domain of the NRPS module activated L-tyrosine, which is then transferred to the ACP domain. The condensation (C) domain subsequently links this group to the polyketide chain, forming an enzyme-bound amide (PubMed:33834778). The alpha/beta hydrolase gkaG is then required to catalyze the subsequent Knoevenagel condensation that affords the 3-pyrrolin-2-one ring, whereas the three proteins gkaB, gkadX and gkaZ then function synergistically to form the cyclophane (Probable).
  Evidence for the pathway: experimental (PMID:33834778)
Member: Hexane cyclase gkaB, gene gkaB, UniProt A0A8F4NUM7, EC 5.5.1.-
  Function: Hexane cyclase; part of the gene cluster that mediates the biosynthesis of GKK1032, fungal natural products containing a macrocyclic para-cyclophane connected to a decahydrofluorene ring system that show potent antitumor activities (PubMed:33834778). Within the pathway, gkaB functions synergistically with gkaX and gkaZ to form the cyclophane (PubMed:33834778). The pathway begins with the PKS-NRPS gkaA which, with the help of the trans-enoyl reductase gkaC, synthesizes the polyketide-tyrosyl acyl thioester product which can be reductively off-loaded by the terminal reductase (R) domain in gkaA. The alpha/beta hydrolase gkaG is then required to catalyze the subsequent Knoevenagel condensation that affords the 3-pyrrolin-2-one ring, whereas the three proteins gkaB, gkaX and gkaZ then function synergistically to form the cyclophane (Probable).
  Evidence for the pathway: experimental (PMID:33834778)
Member: Trans-enoyl reductase gkaC, gene gkaC, UniProt A0A8F4NUY3, EC 1.-.-.-
  Function: Trans-enoyl reductasee; part of the gene cluster that mediates the biosynthesis of GKK1032, fungal natural products containing a macrocyclic para-cyclophane connected to a decahydrofluorene ring system that show potent antitumor activities (PubMed:33834778). Within the pathway, the PKS-NRPS gkaA, with the help of the trans-enoyl reductase gkaC, synthesize the polyketide-tyrosyl acyl thioester product which can be reductively off-loaded by the terminal reductase (R) domain in gkaA (PubMed:33834778). The PKS module of gkaA acts in combination with the trans-acting enoyl reductase gkaC to produce a methylated polyketide attached to the ACP domain (PubMed:33834778). In parallel, the adenylation (A) domain of the NRPS module activated L-tyrosine, which is then transferred to the ACP domain. The condensation (C) domain subsequently links this group to the polyketide chain, forming an enzyme-bound amide (PubMed:33834778). The alpha/beta hydrolase gkaG is then required to catalyze the subsequent Knoevenagel condensation that affords the 3-pyrrolin-2-one ring, whereas the three proteins gkaB, gkadX and gkaZ then function synergistically to form the cyclophane (Probable).
  Evidence for the pathway: experimental (PMID:33834778)
Member: Alpha/beta hydrolase gkaG, gene gkaG, UniProt A0A8F4NU75, EC 3.7.1.-
  Function: Alpha/beta hydrolase; part of the gene cluster that mediates the biosynthesis of GKK1032, fungal natural products containing a macrocyclic para-cyclophane connected to a decahydrofluorene ring system that show potent antitumor activities (PubMed:33834778). Within the pathway, gkaG catalyzes the Knoevenagel condensation that affords the 3-pyrrolin-2-one ring, using as substrate the polyketide-tyrosyl acyl thioester product of gkaA (PubMed:33834778). The pathway begins with the PKS-NRPS gkaA which, with the help of the trans-enoyl reductase gkaC, synthesizes the polyketide-tyrosyl acyl thioester product which can be reductively off-loaded by the terminal reductase (R) domain in gkaA. The alpha/beta hydrolase gkaG is then required to catalyze the subsequent Knoevenagel condensation that affords the 3-pyrrolin-2-one ring, whereas the three proteins gkaB, gkaX and gkaZ then function synergistically to form the cyclophane (Probable).
  Evidence for the pathway: experimental (PMID:33834778)
Member: Epoxidase gkaX, gene gkaX, UniProt A0A8F4NWB9, EC 1.14.-.-
  Location: Membrane; Multi-pass membrane protein
  Function: Epoxidase; part of the gene cluster that mediates the biosynthesis of GKK1032, fungal natural products containing a macrocyclic para-cyclophane connected to a decahydrofluorene ring system that show potent antitumor activities (PubMed:33834778). Within the pathway, gkaX functions synergistically with gkaB and gkaZ to form the cyclophane (PubMed:33834778). The pathway begins with the PKS-NRPS gkaA which, with the help of the trans-enoyl reductase gkaC, synthesizes the polyketide-tyrosyl acyl thioester product which can be reductively off-loaded by the terminal reductase (R) domain in gkaA. The alpha/beta hydrolase gkaG is then required to catalyze the subsequent Knoevenagel condensation that affords the 3-pyrrolin-2-one ring, whereas the three proteins gkaB, gkaX and gkaZ then function synergistically to form the cyclophane (Probable).
  Evidence for the pathway: experimental (PMID:33834778)
Member: Cyclic ether formation enzyme gkaZ, gene gkaZ, UniProt A0A8F4NUZ8, EC 5.-.-.-
  Location: Membrane; Multi-pass membrane protein
  Function: Cyclic ether formation enzyme; part of the gene cluster that mediates the biosynthesis of GKK1032, fungal natural products containing a macrocyclic para-cyclophane connected to a decahydrofluorene ring system that show potent antitumor activities (PubMed:33834778). Within the pathway, gkaZ functions synergistically with gkaB and gkaX to form the cyclophane (PubMed:33834778). The pathway begins with the PKS-NRPS gkaA which, with the help of the trans-enoyl reductase gkaC, synthesizes the polyketide-tyrosyl acyl thioester product which can be reductively off-loaded by the terminal reductase (R) domain in gkaA. The alpha/beta hydrolase gkaG is then required to catalyze the subsequent Knoevenagel condensation that affords the 3-pyrrolin-2-one ring, whereas the three proteins gkaB, gkaX and gkaZ then function synergistically to form the cyclophane (Probable).
  Evidence for the pathway: experimental (PMID:33834778)

Pathway: Mycotoxin biosynthesis in Penicillium citrinum.
